Pathway figure: The diagram of mechanisms how acteoside inhibits inflammatory response via JAK/STAT signaling pathway in primary chondrocytes
Paper: Acteoside inhibits inflammatory response via JAK/STAT signaling pathway in osteoarthritic rats. Zhiguang Qiao, et al. BMC Complement Altern Med. 2019;19:264. PMC6781407, F7
Automatic matches of the figure's words to Homo sapiens gene names (unchecked): IL18, BCL2, BAX, CHMP2A, JAK1, JAK2, JAK3, TYK2, SOAT1, STAT1, STAT2, STAT3, STAT4, STAT6, STAT5A, STAT5B
